acetaminophen cysteine
Bos taurus, Comparative Toxicogenomics Database, MeSH C069744

Interactions in context:
- [GGT1 protein results in increased metabolism of [acetaminophen cysteine co-treated with Glutathione]] which results in increased abundance of gamma-glutamylcysteinylacetominophen (PMID 15629191)
